Curated chemical-gene interactions, Comparative Toxicogenomics Database
Organism: Mus musculus

The compound results in decreased activity of protein:
- Pik3cd, Pik3cg (PMID 21644799)
- Hmgb1 (PMID 27689324)

The compound results in increased expression of mRNA:
- Cyp3a11, Nr0b2 (PMID 22982774)

The compound results in decreased expression of mRNA:
- Cyp7a1 (PMID 22982774)

The compound results in decreased secretion of protein:
- Hmgb1 (PMID 27585667)

The compound affects the expression of mRNA:
- Ifng (PMID 16945185)

Interactions in context:
- the compound affects the reaction [1-Naphthylisothiocyanate affects the expression of ABCC3 mRNA] (PMID 28549656)
- the compound affects the reaction [1-Naphthylisothiocyanate affects the expression of ACAT2 mRNA] (PMID 28549656)
- the compound inhibits the reaction [Silicon Dioxide results in increased expression of ACTA2 mRNA] (PMID 39800143)
- the compound inhibits the reaction [Silicon Dioxide results in increased expression of ACTA2 protein] (PMID 39800143)
- the compound inhibits the reaction [Cyclosporine results in increased expression of CCL2 mRNA] (PMID 27585667)
- the compound inhibits the reaction [Silicon Dioxide results in decreased expression of CDH1 mRNA] (PMID 39800143)
- the compound inhibits the reaction [Silicon Dioxide results in increased expression of CDH2 protein] (PMID 39800143)
- the compound inhibits the reaction [[Dexamethasone co-treated with 1-Methyl-3-isobutylxanthine co-treated with INS1 protein] results in increased expression of CEBPA mRNA] (PMID 34302803)
- the compound inhibits the reaction [[Dexamethasone co-treated with 1-Methyl-3-isobutylxanthine co-treated with INS1 protein] results in increased expression of CEBPB mRNA] (PMID 34302803)
- the compound inhibits the reaction [[Dexamethasone co-treated with 1-Methyl-3-isobutylxanthine co-treated with INS1 protein] results in increased expression of CEBPD mRNA] (PMID 34302803)
- the compound inhibits the reaction [Silicon Dioxide results in increased expression of CTNNB1 protein] (PMID 39800143)
- the compound inhibits the reaction [lipopolysaccharide, Escherichia coli O111 B4 results in increased secretion of CXCL15 protein] (PMID 21644799)
- the compound inhibits the reaction [1-Naphthylisothiocyanate results in decreased expression of CYP7A1 mRNA] (PMID 28549656)
- the compound inhibits the reaction [[Dexamethasone co-treated with 1-Methyl-3-isobutylxanthine co-treated with INS1 protein] results in increased expression of FABP4 mRNA] (PMID 34302803)
- the compound inhibits the reaction [1-Naphthylisothiocyanate results in increased activity of GPT protein] (PMID 28549656)
- the compound inhibits the reaction [diosbulbin B results in increased activity of GPT protein] (PMID 37794747)
- the compound inhibits the reaction [Silicon Dioxide results in increased expression of HMGB1 protein] (PMID 39800143)
- the compound promotes the reaction [Carbon Tetrachloride results in increased expression of HMOX1 mRNA] (PMID 17917259)
- the compound promotes the reaction [Carbon Tetrachloride results in increased expression of HMOX1 protein] (PMID 17917259)
- [the compound co-treated with Lipopolysaccharides] results in increased expression of IL12A mRNA (PMID 11412311)
- [the compound co-treated with Lipopolysaccharides] results in increased expression of [IL12A protein binds to IL12B protein] (PMID 11412311)
- [the compound co-treated with Lipopolysaccharides] results in increased expression of IL12B mRNA (PMID 11412311)
- [the compound co-treated with Lipopolysaccharides] results in increased expression of IL12B protein (PMID 11412311)
- the compound inhibits the reaction [lipopolysaccharide, Escherichia coli O111 B4 results in increased secretion of IL6 protein] (PMID 21644799)
- the compound inhibits the reaction [[Dexamethasone co-treated with 1-Methyl-3-isobutylxanthine co-treated with INS1 protein] results in increased expression of LPL mRNA] (PMID 34302803)
- the compound inhibits the reaction [[Dexamethasone co-treated with 1-Methyl-3-isobutylxanthine co-treated with INS1 protein] results in increased expression of PPARG mRNA] (PMID 34302803)
- the compound inhibits the reaction [[Dexamethasone co-treated with 1-Methyl-3-isobutylxanthine co-treated with INS1 protein] results in increased expression of SCD1 mRNA] (PMID 34302803)
- the compound inhibits the reaction [[Dexamethasone co-treated with 1-Methyl-3-isobutylxanthine co-treated with INS1 protein] results in increased expression of SLC2A4 mRNA] (PMID 34302803)
- the compound inhibits the reaction [[Dexamethasone co-treated with 1-Methyl-3-isobutylxanthine co-treated with INS1 protein] results in increased phosphorylation of MAPK1 protein] (PMID 34302803)
- the compound inhibits the reaction [[Dexamethasone co-treated with 1-Methyl-3-isobutylxanthine co-treated with INS1 protein] results in increased phosphorylation of MAPK3 protein] (PMID 34302803)
- the compound inhibits the reaction [Picryl Chloride results in increased secretion of MMP2 protein] (PMID 16945185)
- the compound inhibits the reaction [diosbulbin B results in increased activity of MPO protein] (PMID 37794747)
- the compound inhibits the reaction [1-Naphthylisothiocyanate results in increased expression of MTTP mRNA] (PMID 28549656)
- [the compound co-treated with Lipopolysaccharides] results in increased activity of [NFKB1 protein binds to RELA protein] (PMID 11412311)
- the compound inhibits the reaction [Carbon Tetrachloride results in increased expression of NOS2 mRNA] (PMID 17917259)
- the compound inhibits the reaction [Carbon Tetrachloride results in increased expression of NOS2 protein] (PMID 17917259)
- the compound inhibits the reaction [lipopolysaccharide, E coli O55-B5 results in increased expression of NOS2 mRNA] (PMID 23373965)
- the compound inhibits the reaction [lipopolysaccharide, Escherichia coli O111 B4 results in increased expression of NOS2 mRNA] (PMID 21644799)
- the compound inhibits the reaction [lipopolysaccharide, Escherichia coli O111 B4 results in increased expression of NOS2 protein] (PMID 21644799)
- the compound inhibits the reaction [1-Naphthylisothiocyanate results in increased expression of NPC1L1 mRNA] (PMID 28549656)
- the compound inhibits the reaction [Carbon Tetrachloride results in increased expression of PTGS2 mRNA] (PMID 17917259)
- the compound inhibits the reaction [Carbon Tetrachloride results in increased expression of PTGS2 protein] (PMID 17917259)
- the compound inhibits the reaction [lipopolysaccharide, Escherichia coli O111 B4 results in increased expression of PTGS2 mRNA] (PMID 21644799)
- the compound inhibits the reaction [lipopolysaccharide, Escherichia coli O111 B4 results in increased expression of PTGS2 protein] (PMID 21644799)
- the compound inhibits the reaction [1-Naphthylisothiocyanate results in increased expression of SLC51B mRNA] (PMID 28549656)
- the compound inhibits the reaction [1-Naphthylisothiocyanate results in increased expression of SLCO1A4 mRNA] (PMID 28549656)
- the compound inhibits the reaction [Silicon Dioxide results in increased secretion of TGFB1 protein] (PMID 39800143)
- the compound inhibits the reaction [Glucose results in decreased expression of TJP1 protein] (PMID 27783111)
- the compound inhibits the reaction [Palmitic Acid results in decreased expression of TJP1 protein] (PMID 27689324)
- the compound inhibits the reaction [Silicon Dioxide results in decreased expression of TJP1 mRNA] (PMID 39800143)
- the compound inhibits the reaction [Glucose results in decreased expression of TJP2 protein] (PMID 27783111)
- the compound inhibits the reaction [Palmitic Acid results in decreased expression of TJP2 protein] (PMID 27689324)
- the compound inhibits the reaction [Carbon Tetrachloride results in increased expression of TNF mRNA] (PMID 17917259)
- the compound inhibits the reaction [Carbon Tetrachloride results in increased expression of TNF protein] (PMID 17917259)
- the compound inhibits the reaction [lipopolysaccharide, Escherichia coli O111 B4 results in increased secretion of TNF protein] (PMID 21644799)

Effects on cell and tissue processes:
- the compound inhibits the reaction [1-Naphthylisothiocyanate results in increased alkaline phosphatase activity], in Serum (PMID 28549656)
- the compound inhibits the reaction [[Silicon Dioxide results in increased collagen biosynthetic process] which results in increased abundance of Hydroxyproline], in Lung (PMID 39800143)
- the compound inhibits the reaction [Silicon Dioxide results in increased collagen fibril organization], in Lung (PMID 39800143)
- the compound inhibits the reaction [[diosbulbin B affects glutathione metabolic process] which results in decreased abundance of Glutathione], in Liver (PMID 37794747)
- the compound inhibits the reaction [1-Naphthylisothiocyanate results in increased L-aspartate:2-oxoglutarate aminotransferase activity], in Serum (PMID 28549656)
- the compound inhibits the reaction [diosbulbin B results in increased L-aspartate:2-oxoglutarate aminotransferase activity], in Serum (PMID 37794747)
- the compound inhibits the reaction [diosbulbin B results in increased leukocyte migration involved in inflammatory response], in Liver (PMID 37794747)
- the compound inhibits the reaction [Silicon Dioxide results in increased leukocyte migration involved in inflammatory response], in Lung (PMID 39800143)
- the compound inhibits the reaction [[Dexamethasone co-treated with 1-Methyl-3-isobutylxanthine co-treated with INS1 protein] results in increased lipid droplet formation], in 3T3-L1 Cells, Intracellular Space (PMID 34302803)
- the compound inhibits the reaction [diosbulbin B results in increased necrotic cell death], in Liver (PMID 37794747)
- the compound inhibits the reaction [Glucose results in increased positive regulation of tight junction disassembly], in Blood Vessels, Endothelial Cells, Cell Line, Tumor (PMID 27783111)
- the compound inhibits the reaction [Glucose results in increased positive regulation of vascular permeability], in Blood Vessels, Endothelial Cells, Cell Line, Tumor (PMID 27783111)
- the compound inhibits the reaction [Palmitic Acid results in increased positive regulation of vascular permeability], in Microvessels, Endothelial Cells, Cells, Cultured (PMID 27689324)
- the compound inhibits the reaction [Lipopolysaccharides promotes the reaction [Phenobarbital results in decreased righting reflex]] (PMID 37115471)
- the compound inhibits the reaction [[[Dexamethasone co-treated with 1-Methyl-3-isobutylxanthine co-treated with INS1 protein] affects triglyceride metabolic process] which results in increased abundance of Triglycerides], in 3T3-L1 Cells, Intracellular Space (PMID 34302803)

Compound: Glycyrrhizic Acid (MeSH D019695)
